DNA helicase INO80 (gene INO80, UniProt Q9ULG1, HMDBP11797, locus 15q15.1); also called hINO80, INO80 complex subunit A, Putative DNA helicase INO80 complex homolog 1

Organism: Homo sapiens
EC: 3.6.4.-
Specific function: DNA helicase and probable main scaffold component of the chromatin remodeling INO80 complex which is involved in transcriptional regulation, DNA replication and probably DNA repair; according to PubMed:20687897 the contribution to DNA double-strand break repair appears to be largely indirect through transcriptional regulation. Recruited by YY1 to YY1-activated genes, where it acts as an essential coactivator. Binds DNA. In vitro, has double stranded DNA-dependent ATPase activity. Involved in UV-damage excision repair, DNA replication and chromosome segregation during normal cell division cycle.
Domains: DBINO (PF13892)

Associated metabolites:
Adenosine triphosphate; Water; ADP; Phosphate

Gene Ontology:
Biological process: cellular response to UV; double-strand break repair via homologous recombination; cell division; chromatin remodeling; positive regulation of transcription from RNA polymerase II promoter; cellular response to ionizing radiation; positive regulation of DNA replication involved in S phase; mitotic sister chromatid segregation; positive regulation of cell growth; UV-damage excision repair; spindle assembly; regulation of G1/S transition of mitotic cell cycle
Cellular component: microtubule; Ino80 complex
Molecular function: ATPase activity; ATP binding; DNA binding; DNA helicase activity; alpha-tubulin binding